Curated chemical-gene interactions, Comparative Toxicogenomics Database
Organism: Mus musculus

Interactions in context:
- [the compound co-treated with Dexamethasone] results in increased expression of CAV1 protein (PMID 14984747)
- [SB 203580 results in decreased activity of MAPK14 protein] inhibits the reaction [[the compound co-treated with Dexamethasone] results in increased expression of CAV1 protein] (PMID 14984747)
- [SB 203580 results in decreased activity of MAPK14 protein] inhibits the reaction [[the compound co-treated with Dexamethasone] results in increased expression of PPARG protein alternative form] (PMID 14984747)
- the compound binds to and results in increased activity of NR1H2 protein (PMID 16731579)
- the compound promotes the reaction [pelargonic acid results in increased activity of OR51A5 protein] (PMID 15598656)
- the compound promotes the reaction [[pelargonic acid results in increased activity of OR51A5 protein] which results in increased abundance of Cyclic AMP] (PMID 15598656)
- the compound promotes the reaction [azelaic acid results in increased activity of OR55B4 protein] (PMID 15598656)
- the compound promotes the reaction [[azelaic acid results in increased activity of OR55B4 protein] which results in increased abundance of Cyclic AMP] (PMID 15598656)
- the compound binds to and results in increased activity of PPARA protein (PMID 16731579)
- the compound binds to and results in increased activity of PPARB protein (PMID 16731579)
- [the compound co-treated with Dexamethasone] results in increased expression of PPARG protein alternative form (PMID 14984747)

Effects on cell and tissue processes:
- [the compound co-treated with Dexamethasone] results in increased cell differentiation, in 3T3-L1 Cells (PMID 14984747)
- [SB 203580 results in decreased activity of MAPK14 protein] inhibits the reaction [[the compound co-treated with Dexamethasone] results in increased cell differentiation], in 3T3-L1 Cells (PMID 14984747)
- [Benzene affects fatty acid metabolic process] which results in decreased abundance of the compound, in Serum (PMID 38866309)
- [Diquat affects fatty acid metabolic process] which results in decreased abundance of the compound, in Kidney (PMID 36851058)
- IGF2BP1 protein inhibits the reaction [[Benzene affects fatty acid metabolic process] which results in decreased abundance of the compound], in Serum (PMID 38866309)

Compound: octanoic acid (MeSH C031492)
